# PRK1

Organism: Saccharomyces cerevisiae
Source: iPTMnet
Note: the organism is that of the substrates

Substrates (phosphorylation sites) (5):
- BNI1 (formin BNI1): T1274 (PhosphoGRID); T143 (PhosphoGRID); T1946 (PhosphoGRID); PMID 19220811
- ENT1 (epsin): T346 (PhosphoGRID); T366 (PhosphoGRID); T395 (PhosphoGRID); T415 (PhosphoGRID); T427 (PhosphoGRID); T395 (UniProt); T415 (UniProt); PMID 13679512, 17287358, 17563356, 19795423, 19823750, 17330950, 18407956, 19779198, 11694597, 15665377, 19684113
- PAN1 (actin cytoskeleton-regulatory complex protein PAN1): T148 (PhosphoGRID); T170 (PhosphoGRID); T194 (PhosphoGRID); T221 (PhosphoGRID); T241 (PhosphoGRID); T398 (PhosphoGRID); T415 (PhosphoGRID); T428 (PhosphoGRID); T452 (PhosphoGRID); T473 (PhosphoGRID); T504 (PhosphoGRID); T513 (PhosphoGRID); T544 (PhosphoGRID); T551 (PhosphoGRID); T566 (PhosphoGRID); T570 (PhosphoGRID); PMID 15711538, 17303466, 9885245, 18407956, 13679512, 19684113, 19779198, 21177495
- SCD5 (Scd5p): T416 (PhosphoGRID); T450 (PhosphoGRID); T490 (PhosphoGRID); T416 (UniProt); T450 (UniProt); T490 (UniProt); PMID 13679512, 17898076
- YAP1801 (Yap1801p): T413 (PhosphoGRID); T427 (PhosphoGRID); T453 (PhosphoGRID); PMID 13679512
